# CKS1B
Organism: Homo sapiens
Identifier: P61024
Protein name: Cyclin-dependent kinases regulatory subunit 1

Regulation collected from pathway and interaction resources:
1. CDK2 (Cyclin-dependent kinase 2) acts on CKS1B [BioGRID, DIP, HINT, HPRD, IntAct, Lit-BM-17, PhosphoPoint, SPIKE; PMID 8601310, 7809159, 15772084, 16979657, 19786724, 25852190, 26496610, 29997244, 31467278, 33536622, 33961781, 37339624, 37398436, 37400515, 9840943, 12140288, 17409098, 23455922, 23602568, 26186194, 16189514]
2. CDK1 (Cyclin-dependent kinase 1) acts on CKS1B [BioGRID, DIP, HINT, IntAct, Lit-BM-17, PhosphoPoint, SPIKE; PMID 9774639, 7809159, 19786724, 25852190, 25864384, 26496610, 32707033, 33961781, 34290405, 25416956, 18471975, 23602568, 26186194, 16189514, 9276444]
3. CDK3 (Cyclin-dependent kinase 3) acts on CKS1B [DIP, HINT, HuRI, IntAct, Lit-BM-17, PhosphoPoint; PMID 7809159, 33961781, 32296183, 23602568, 26186194]
4. FOXM1 (Forkhead box protein M1) activates CKS1B [SPIKE, Wang; PMID 16314512]
5. MYC (Myc proto-oncogene protein) activates CKS1B [SPIKE, Wang; PMID 17093053]
6. Signalling regulators without a cited paper, each activates CKS1B: ADRM1, HSPB1, IDE, MAX, PAAF1, POMP, PSMA1, PSMA2, PSMA3, PSMA4, PSMA5, PSMA6, PSMA7, PSMA8, PSMB1, PSMB10, PSMB11, PSMB2, PSMB3, PSMB4, PSMB5, PSMB6, PSMB7, PSMB8, PSMB9, PSMC1, PSMC2, PSMC3, PSMC4, PSMC5, PSMC6, PSMD1, PSMD10, PSMD11, PSMD12, PSMD13, PSMD14, PSMD2, PSMD3, PSMD4, PSMD5, PSMD6, PSMD7, PSMD8, PSMD9, PSME1, PSME2, PSME3, PSME4, PSMF1, RAD23B, SEM1, SLC10A2, TRIP12, UBE3A, UBE3C, UBQLN1, UBR1, UBXN1, UCHL5 [Wang]
7. AR (Androgen receptor) regulates transcription of CKS1B [HTRIdb; PMID 20610535]
8. TP53 (Cellular tumor antigen p53) represses transcription of CKS1B [ExTRI, GEREDB, NTNU.Curated; PMID 17377499]
9. TP63 (Tumor protein 63) represses transcription of CKS1B [ExTRI, NTNU.Curated; PMID 17377499]
10. TP73 (Tumor protein p73) represses transcription of CKS1B [ExTRI, NTNU.Curated; PMID 17377499]
11. Transcription factors without a cited paper, each regulates transcription of CKS1B: FOXM1 [ARACNe-GTEx, TFe, DoRothEA confidence A]
12. hsa-miR-197 targets the mRNA of CKS1B [miRTarBase; PMID 36132985]
13. Binding partners, no direction known: ARID5A [HuRI, IntAct; PMID 25416956, 32296183]; CCNA2 [BioGRID, HINT; PMID 11907280, 16209941, 19483727, 26496610, 33961781]; CKS1B [HINT, HPRD; PMID 25864384, 7716171, 7791211]; CKS2 [HINT, HPRD; PMID 2227411, 33961781]; DUSP1 [HINT, HPRD, SPIKE; PMID 16286470, 18519678, 17145710]; MEOX1 [HuRI, IntAct; PMID 25416956, 32296183]; ROPN1 [HuRI, IntAct; PMID 25416956, 32296183]; SEPTIN3 [HuRI, IntAct; PMID 25416956, 32296183]; SKP1 [HINT, Lit-BM-17, SPIKE; PMID 12813041, 15772084, 16209941, 16979657, 19786724, 23589337, 33961781, 34702937, 27705803, 17145710]; SPDYE4 [HINT, HuRI, IntAct; PMID 35016035, 32296183]; TRIM49 [HINT, HuRI, IntAct; PMID 33961781, 32296183]; XIAP [HuRI, IntAct; PMID 25416956, 31515488, 32296183]

Intercellular roles and location: intracellular